araABDLMNPQ-abfA
Bacillus subtilis 168, DBTBS 4.1

Genes; Synonyms; Direction; Genome position; function, COG ID and conserved groups, where given
araA; -; 2947385..2948875; COG2160G
araB; -; 2945689..2947371; COG1069C
araD; -; 2944983..2945672; COG0235G; araD-BAC
araL; yseA; -; 2944187..2945005; COG0647G
araM; yseB; -; 2943006..2944190; COG0371C
araN; yseC; -; 2941674..2942975; COG1653G
araP; yseD; -; 2940697..2941638; COG1175G
araQ; yseE; -; 2939851..2940696; COG0395G
abfA; -; 2938330..2939832; COG3534G
Operon evidence: Northern blotting (11.0 kb transcript)
Reference: Sa Nogueira I & Ramos SS (1997), Genbank X89810
Comments: premature transcription termination or internal promoters may have lead to other detected mRNA lengths. One more putative terminator is listed in the Genbank record.
Binding factor
Regulation; Location; Absolute position; Binding seq.(cis-element); Experimental evidence
AraR; Negative; -8:+17; 2948956..2948980; ATAAAATTGTTCGTACAAATATTTA
Sa Nogueira & Mota LJ (1997): DB HM Mota LJ, et al. (1999): FT
AraR; Negative; +38:+58; 2948915..2948935; CATTAGTACGTATCTTTTGTA
Sa Nogueira I & Mota LJ (1997): DB HM Mota LJ, et al. (1999): FT
CcpA; Negative; +50:+83; 2948889..2948922; CTTTTGTATTTGAAAGCGTTTTATTTTATGAGAA
Inacio JM, et al. (2003): RG NB
SigA; Promoter; -50:+10; 2948963..2949012; AAAGATTGACAGTATAATAGTCAATTACTATAATAAAATTGTTCGTACAA
Sa Nogueira I & Ramos SS (1997): PE HM
CcpA; Negative; ND; 2946674..2946696; TCAATGAAAACGATTACAAAGGA
Miwa Y, et al. (2000): RG
Terminator sequence; Absolute position; Position from stop codon; Free energy [kcal/mol]
Downstream of
GCAAAGCCGGAGATTTCTCTCCGGCTTGTCTTTCAACTGC >>>>>>>> <<<<<<<<
abfA
